Reaction: Leucyl-Prolyl-Arginine (MNXM744768) [side 1] = Leucyl-Prolyl-Arginine (MNXM744768) [side 2]
Mass and charge balanced. Transport between compartments.
Compounds:
- Leucyl-Prolyl-Arginine (MNXM744768; biggM:leuproarg), C17H33N6O4, charge 1, SMILES CC(C)C[C@@H](N)C(=O)N1CCC[C@@H]1C(=O)N[C@H](CCCNC(N)=[NH2+])C(=O)O

The same reaction in each source database:
- BiGG: Leucyl-Prolyl-Arginine [model boundary] = Leucyl-Prolyl-Arginine [extracellular]

Names: Exchange of LeuProArg

Source identifiers: BiGG EX_leuproarg_e
MetaNetX MNXR156875
